Ortholog: transmembrane protein 203
KEGG ortholog K28458
Symbol: TMEM203

Genes in model organisms:
* Homo sapiens (human): TMEM203
* Drosophila melanogaster (fruit fly): CG33932
* Rattus norvegicus (rat): Tmem203
